MNXR168746: reaction in the MetaNetX namespace

Reaction: NADH + 3-oxodecanoyl-CoA + H(+) = NAD(+) + (3R)-3-hydroxydecanoyl-CoA
Mass and charge balanced.
Compounds:
- NADH (MNXM10; chebi:57945), C21H27N7O14P2, charge -2, SMILES NC(=O)C1=CN([C@@H]2O[C@H](COP(=O)([O-])OP(=O)([O-])OC[C@H]3O[C@@H](N4C=NC5=C4N=CN=C5N)[C@H](O)[C@@H]3O)[C@@H](O)[C@H]2O)C=CC1
- 3-oxodecanoyl-CoA (MNXM1104685; chebi:62548), C31H48N7O18P3S, charge -4, SMILES CCCCCCCC(=O)CC(=O)SCCNC(=O)CCNC(=O)[C@H](O)C(C)(C)COP(=O)([O-])OP(=O)([O-])OC[C@H]1O[C@@H](N2C=NC3=C2N=CN=C3N)[C@H](O)[C@@H]1OP(=O)([O-])[O-]
- H(+) (MNXM1; mnx:PROTON), H, charge 1, SMILES [H+]
- NAD(+) (MNXM8; chebi:57540), C21H26N7O14P2, charge -1, SMILES NC(=O)C1=CC=C[N+]([C@@H]2O[C@H](COP(=O)([O-])OP(=O)([O-])OC[C@H]3O[C@@H](N4C=NC5=C4N=CN=C5N)[C@H](O)[C@@H]3O)[C@@H](O)[C@H]2O)=C1
- (3R)-3-hydroxydecanoyl-CoA (MNXM9497; chebi:74272), C31H50N7O18P3S, charge -4, SMILES CCCCCCC[C@@H](O)CC(=O)SCCNC(=O)CCNC(=O)[C@H](O)C(C)(C)COP(=O)([O-])OP(=O)([O-])OC[C@H]1O[C@@H](N2C=NC3=C2N=CN=C3N)[C@H](O)[C@@H]1OP(=O)([O-])[O-]

The same reaction in each source database:
- Rhea 45832: (3R)-3-hydroxydecanoyl-CoA + NAD(+) = 3-oxodecanoyl-CoA + NADH + H(+)
